Lambda-crystallin homolog (gene CRYL1, UniProt Q9Y2S2, HMDBP11436, locus 13q12.11); also called Gul3DH, L-gulonate 3-dehydrogenase

Organism: Homo sapiens
EC: 1.1.1.45
Location: Cytoplasm
General function: Involved in 3-hydroxyacyl-CoA dehydrogenase activity
Domains: 3HCDH (PF00725), 3HCDH_N (PF02737)

Reactions:
reaction R02640 (experimental data)

Pathways:
Pentose and glucuronate interconversions (map00040)

Associated metabolites:
Acetoacetyl-CoA; (S)-3-Hydroxyhexadecanoyl-CoA; Gulonic acid; NAD; 3-Dehydro-L-gulonate; NADH; Hydrogen Ion

Gene Ontology:
Biological process: fatty acid metabolic process
Cellular component: cytosol
Function: oxidoreductase activity; nad or nadh binding; oxidoreductase activity, acting on ch-oh group of donors; oxidoreductase activity, acting on the ch-oh group of donors, nad or nadp as acceptor; nad binding; 3-hydroxyacyl-coa dehydrogenase activity; binding; nucleotide binding; catalytic activity
Molecular function: L-gulonate 3-dehydrogenase activity; 3-hydroxyacyl-CoA dehydrogenase activity; NAD+ binding
Process: carboxylic acid metabolic process; metabolic process; fatty acid metabolic process; monocarboxylic acid metabolic process; organic acid metabolic process; oxoacid metabolic process; cellular metabolic process

References:
PMID 14702039, PMID 15489334, PMID 15057823, PMID 12527201, PMID 15809331